Fatty acid biosynthesis (pentadecanoic acid; c15:0) in Acinetobacter baumannii ATCC 19606 = CIP 70.34 = JCM 6841
Subsystem of Curated model of A. baumannii ATCC 19606 (BioModels MODEL2406250008), a genome-scale metabolic model of Acinetobacter baumannii ATCC 19606 = CIP 70.34 = JCM 6841. It holds 2 reactions and 8 genes.

- Acetyl-[acyl-carrier protein] + 6 Malonyl-[acyl-carrier protein] + 12 NADPH -> 12 NADP+ + Tetradecanoyl-[acp] + 6 CO2 + 6 Acyl-carrier protein in the cytoplasm. synthesis of tetradecanoyl-[acyl-carrier protein] (EC 1.1.1.100, 1.3.1.9, 2.3.1.41, 2.3.1.180, 4.2.1.-), encoded by PROKKA_03462 and PROKKA_00604 and (PROKKA_03267 or PROKKA_02588 or PROKKA_02772 or PROKKA_00377) and PROKKA_00091 and PROKKA_02657.
- Propanoyl-[acyl-carrier protein] + 6 Malonyl-[acyl-carrier protein] + 12 NADPH -> 12 NADP+ + Pentadecanoyl-[acyl-carrier protein] + 6 CO2 + 6 Acyl-carrier protein in the cytoplasm. synthesis of pentadecanoyl-[acyl-carrier protein] (EC 1.1.1.100, 1.3.1.9, 2.3.1.41, 2.3.1.180, 4.2.1.-), encoded by PROKKA_03462 and PROKKA_00604 and (PROKKA_03267 or PROKKA_02588 or PROKKA_02772 or PROKKA_00377) and PROKKA_00091 and PROKKA_02657.

Genes: PROKKA_03462, PROKKA_00604, PROKKA_03267, PROKKA_02588, PROKKA_02772, PROKKA_00377, PROKKA_00091, PROKKA_02657